Regulator: HAS2
Type: protein
Organism: Homo sapiens
Identifier: Q92819
Protein name: Hyaluronan synthase 2

Targets:
- HAS2 is a component of HAS1-HAS2 hyaluronan biosynthesis complex (complex). PMID 25795779
- HAS2 is a component of HAS2-HAS3 hyaluronan biosynthesis complex (complex). PMID 25795779